CASP9: pathway-derived functional interactions
Reactome functional interaction network. Organism: Homo sapiens.

CASP9 acts on [activation, catalysis] CASP3, CASP7.
CASP9 acts on [activation, inhibition, same complex, shared input] XIAP.
CASP9 acts on [activation, inhibition] BIRC2, BIRC3.
CASP9 acts on [activation] CASP6.
CASP9 is acted on by [activation, same complex, shared input] CYCS.
CASP9 is acted on by [catalysis, same complex, shared input] APAF1.
CASP9 is acted on by [catalysis] MAPK1, MAPK3.
CASP9 is acted on by [expression control] CEBPB, EGR1.
CASP9 is functionally linked, without direction, to [activation, catalysis, inhibition] AKT1.
CASP9 is functionally linked, without direction, to [activation, inhibition, same complex, shared input] DIABLO.
CASP9 is functionally linked, without direction, to [same complex, shared input] APPL1, DCC, UACA.
CASP9 is inhibited by (-) [inhibition, same complex, shared input] APIP, CARD8.
CASP9 is inhibited by (-) [inhibition] AVEN.